Oxacillin
KEGG drug group DG00542

Class:
  Antibacterial
  DG01710  beta-Lactam antibiotic
  DG01713  Penicillin skeleton group
  DG01480  Penicillin
  DG01779  beta-Lactamase resistant penicillin

Members:
  D08307  Oxacillin (INN)
  D00929  Oxacillin sodium (JAN/USP)  <US>

Comment:
  ATC code: J01CF04
